Organism: Polaromonas sp. (strain JS666 / ATCC BAA-500)

Member: Gamma-resorcylate decarboxylase, gene Bpro_2061, UniProt Q12BV1, EC 4.1.1.103
  2,6-dihydroxybenzoate + H(+) = resorcinol + CO2 [RHEA:49464] PMID:29283551
  2,3-dihydroxybenzoate + H(+) = catechol + CO2 [RHEA:21492] PMID:29283551
  Cofactors: Mn(2+)
  Regulation: Activity is inhibited by 2-nitroresorcinol (2-NR).
  Evidence for the pathway: curator inference

Pathway: Aromatic compound metabolism in Polaromonas sp. (strain JS666 / ATCC BAA-500).
